Organism: Homo sapiens
Source: UbiBrowser, known E3 ligase substrates

Substrates (2):
- CDKN2A (cyclin dependent kinase inhibitor 2A): PMID 23462994
- XIAP (X-linked inhibitor of apoptosis): PMID 32015347

E3 family: Other
E3 ubiquitin ligase: SIVA1 (SIVA1 apoptosis inducing factor)
